Caption: Co-translational translocation in eukaryotes relies on SRP for targeting to the Sec61 translocon. Ribosomal protein synthesis is coupled to translocation, which protects the peptide and effectively uses the energy from chain elongation as a driving force. The channel also facilitates membrane integration of hydrophobic transmembrane domains (TMDs, dark blue box) through a lateral gate. Multiple accessory factors reside in the local membrane environment and are dynamically recruited to assist the function of the translocon. The lumenal signal peptidase complex (SPC) cleaves signal peptides (orange box) from the mature protein, while uncleaved signal anchors (yellow box) function as transmembrane domains in integral membrane proteins. Inhibitors of co-translational translocation are indicated in blue text and the targets are explained in more detail in Table
Paper: Inhibitors of protein translocation across membranes of the secretory pathway: novel antimicrobial and anticancer agents. Victor Van Puyenbroeck, et al. Cell Mol Life Sci. 2018;75(9):1541-1558. PMC5897483, F1
Pathway figure: Co-translational translocation in eukaryotes relies on SRP for targeting to the Sec61 translocon
